COX6A2: innate immunity interactions
Curated in InnateDB. Organism: Homo sapiens.

APP physically associates with COX6A2 (physical association). protein array, PMID 21832049